Target: FUT1
Organism: Homo sapiens
Identifier: P19526
Protein name: Galactoside alpha-(1,2)-fucosyltransferase 1

Regulation collected from pathway and interaction resources:
Signalling regulators without a cited paper, each activates FUT1: CSF3, HOXB4 [Wang]
Signalling regulators without a cited paper, each inhibits FUT1: CXCR4 [Wang]
CTNNB1 (Catenin beta-1) induces transcription of FUT1 [TFactS; PMID 15592430]
ELK1 (ETS domain-containing protein Elk-1) induces transcription of FUT1 [ExTRI, NTNU.Curated; PMID 23533340]
MYC (Myc proto-oncogene protein) induces transcription of FUT1 [DoRothEA-A, HTRI, HTRIdb, RegNetwork, TRED, DoRothEA confidence A; PMID 12695333]

Intercellular roles and location: intracellular, transmembrane